iEKO11_1354: Glycerophospholipid Metabolism (part 1 of 2)
Organism: Escherichia coli KO11FL
246 reactions and 24 genes.

1. Acyl-(acyl carrier protein):phosphate acyltransferase (C12:0) (ACPPAT120)
   Dodecanoyl-ACP (n-C12:0ACP) + H+ + Phosphate → Acyl carrier protein + Dodecanoly-phosphate (n-C12:0)  (cytosol)
   Genes: acpP and EKO11_2744
   MetaNetX MNXR95395

2. Acyl-phosphate:glycerol-3-phosphate acyltransferase (C12:0) (APG3PAT120)
   Dodecanoly-phosphate (n-C12:0) + Glycerol 3-phosphate → 1-dodecanoyl-sn-glycerol 3-phosphate + H+ + Phosphate  (cytosol)
   Genes: EKO11_0659
   MetaNetX MNXR95869

3. 1-tetradecanoyl-sn-glycerol 3-phosphate O-acyltransferase (n-C12:0) (AGPAT120), EC 2.3.1.51
   1-dodecanoyl-sn-glycerol 3-phosphate + Dodecanoyl-ACP (n-C12:0ACP) → Acyl carrier protein + 1,2-didodecanoyl-sn-glycerol 3-phosphate  (cytosol)
   Genes: EKO11_0698
   MetaNetX MNXR95558

4. CDP-diacylglycerol synthetase (n-C12:0) (DASYN120), EC 2.7.7.41
   CTP + H+ + 1,2-didodecanoyl-sn-glycerol 3-phosphate → CDP-1,2-didodecanoylglycerol + Diphosphate  (cytosol)
   Genes: EKO11_3743
   MetaNetX MNXR97154

5. CDP-Diacylglycerol pyrophostatase (n-C12:0) (CDAPPA120), EC 3.6.1.26
   CDP-1,2-didodecanoylglycerol + H2O → CMP + 2 H+ + 1,2-didodecanoyl-sn-glycerol 3-phosphate  (cytosol)
   Genes: EKO11_4397
   MetaNetX MNXR96500

6. Phosphatidate phosphatase (n-C12:0) (PAPA120)
   H2O + 1,2-didodecanoyl-sn-glycerol 3-phosphate → 1,2-Diacyl-sn-glycerol (didodecanoyl, n-C12:0) + Phosphate  (cytosol)
   Genes: EKO11_2573
   MetaNetX MNXR102347

7. Diacylglycerol kinase (n-C12:0) (DAGK120)
   1,2-Diacyl-sn-glycerol (didodecanoyl, n-C12:0) + ATP → ADP + H+ + 1,2-didodecanoyl-sn-glycerol 3-phosphate  (cytosol)
   Genes: EKO11_4278
   MetaNetX MNXR97091

8. Phosphatidylglycerol synthase (n-C12:0) (PGSA120), EC 2.7.8.5
   CDP-1,2-didodecanoylglycerol + Glycerol 3-phosphate → CMP + H+ + Phosphatidylglycerophosphate (didodecanoyl, n-C12:0)  (cytosol)
   Genes: EKO11_1862
   MetaNetX MNXR102589

9. Phosphatidylglycerol phosphate phosphatase (n-C14:0) (PGPP120), EC 3.1.3.27
   H2O + Phosphatidylglycerophosphate (didodecanoyl, n-C12:0) → Phosphatidylglycerol (didodecanoyl, n-C12:0) + Phosphate  (cytosol)
   Genes: EKO11_2573 or EKO11_3431
   MetaNetX MNXR102560

10. Lysophospholipase L2 (acyltransferase, 2-acyl-glycerophosphoethanolamine, n-C12:0) (LPLIPAL2ATE120)
   2-Acyl-sn-glycero-3-phosphoethanolamine (n-C12:0) + Phosphatidylglycerol (didodecanoyl, n-C12:0) → Acyl phosphatidylglycerol (n-C12:0) + Sn-Glycero-3-phosphoethanolamine  (cytosol)
   Genes: EKO11_4532
   MetaNetX MNXR101169

11. Glycerophosphodiester phosphodiesterase (Glycerophosphoethanolamine) (GPDDA2), EC 3.1.4.46, 3.1.4.2
   Sn-Glycero-3-phosphoethanolamine + H2O → Ethanolamine + Glycerol 3-phosphate + H+  (cytosol)
   Genes: EKO11_0294
   Rhea 29320, 29322; KEGG R01470; MetaNetX MNXR100411

12. Acyl-phosphate:glycerol-3-phosphate acyltransferase (C14:0) (APG3PAT140)
   Glycerol 3-phosphate + Tetradecanoyl-phosphate (n-C14:0) → 1-tetradecanoyl-sn-glycerol 3-phosphate + H+ + Phosphate  (cytosol)
   Genes: EKO11_0659
   MetaNetX MNXR95870

13. 1-tetradecanoyl-sn-glycerol 3-phosphate O-acyltransferase (n-C14:0) (AGPAT140), EC 2.3.1.51
   1-tetradecanoyl-sn-glycerol 3-phosphate + Myristoyl-ACP (n-C14:0ACP) → Acyl carrier protein + 1,2-ditetradecanoyl-sn-glycerol 3-phosphate  (cytosol)
   Genes: EKO11_0698
   MetaNetX MNXR95559

14. CDP-diacylglycerol synthetase (n-C14:0) (DASYN140), EC 2.7.7.41
   CTP + H+ + 1,2-ditetradecanoyl-sn-glycerol 3-phosphate → CDP-1,2-ditetradecanoylglycerol + Diphosphate  (cytosol)
   Genes: EKO11_3743
   MetaNetX MNXR97155

15. CDP-Diacylglycerol pyrophostatase (n-C14:0) (CDAPPA140), EC 3.6.1.26
   CDP-1,2-ditetradecanoylglycerol + H2O → CMP + 2 H+ + 1,2-ditetradecanoyl-sn-glycerol 3-phosphate  (cytosol)
   Genes: EKO11_4397
   MetaNetX MNXR96501

16. Phosphatidate phosphatase (n-C14:0) (PAPA140)
   H2O + 1,2-ditetradecanoyl-sn-glycerol 3-phosphate → 1,2-Diacyl-sn-glycerol (ditetradecanoyl, n-C14:0) + Phosphate  (cytosol)
   Genes: EKO11_2573
   MetaNetX MNXR102348

17. Diacylglycerol kinase (n-C14:0) (DAGK140)
   1,2-Diacyl-sn-glycerol (ditetradecanoyl, n-C14:0) + ATP → ADP + H+ + 1,2-ditetradecanoyl-sn-glycerol 3-phosphate  (cytosol)
   Genes: EKO11_4278
   MetaNetX MNXR97092

18. Phosphatidylglycerol synthase (n-C14:0) (PGSA140)
   CDP-1,2-ditetradecanoylglycerol + Glycerol 3-phosphate → CMP + H+ + Phosphatidylglycerophosphate (ditetradecanoyl, n-C14:0)  (cytosol)
   Genes: EKO11_1862
   MetaNetX MNXR102590

19. Phosphatidylglycerol phosphate phosphatase (n-C14:0) (PGPP140)
   H2O + Phosphatidylglycerophosphate (ditetradecanoyl, n-C14:0) → Phosphatidylglycerol (ditetradecanoyl, n-C14:0) + Phosphate  (cytosol)
   Genes: EKO11_2573 or EKO11_3431
   MetaNetX MNXR102561

20. Lysophospholipase L2 (acyltransferase, 2-acyl-glycerophosphoethanolamine, n-C14:0) (LPLIPAL2ATE140)
   2-Acyl-sn-glycero-3-phosphoethanolamine (n-C14:0) + Phosphatidylglycerol (ditetradecanoyl, n-C14:0) → Acyl phosphatidylglycerol (n-C14:0) + Sn-Glycero-3-phosphoethanolamine  (cytosol)
   Genes: EKO11_4532
   MetaNetX MNXR101170

21. Lysophospholipase L2 (acyltransferase, 2-acyl-glycerophosphoglycerol, n-C14:0) (LPLIPAL2ATG140)
   2-Acyl-sn-glycero-3-phosphoglycerol (n-C14:0) + Phosphatidylglycerol (ditetradecanoyl, n-C14:0) → Acyl phosphatidylglycerol (n-C14:0) + Glycerophosphoglycerol  (cytosol)
   Genes: EKO11_4532
   MetaNetX MNXR101177

22. Glycerophosphodiester phosphodiesterase (Glycerophosphoglycerol) (GPDDA4), EC 3.1.4.46
   Glycerophosphoglycerol + H2O → Glycerol 3-phosphate + Glycerol + H+  (cytosol)
   Genes: EKO11_0294
   MetaNetX MNXR100413

23. Acyl-phosphate:glycerol-3-phosphate acyltransferase (C14:1) (APG3PAT141)
   Glycerol 3-phosphate + Tetradecanoyl-phosphate (n-C14:1) → 1-tetradec-7-enoyl-sn-glycerol 3-phosphate + H+ + Phosphate  (cytosol)
   Genes: EKO11_0659
   MetaNetX MNXR95871

24. 1-tetradec-7-enoyl-sn-glycerol 3-phosphate O-acyltransferase (n-C14:1) (AGPAT141), EC 2.3.1.51
   1-tetradec-7-enoyl-sn-glycerol 3-phosphate + Cis-tetradec-7-enoyl-[acyl-carrier protein] (n-C14:1) → Acyl carrier protein + 1,2-ditetradec-7-enoyl-sn-glycerol 3-phosphate  (cytosol)
   Genes: EKO11_0698
   MetaNetX MNXR95560

25. CDP-diacylglycerol synthetase (n-C14:1) (DASYN141), EC 2.7.7.41
   CTP + H+ + 1,2-ditetradec-7-enoyl-sn-glycerol 3-phosphate → CDP-1,2-ditetradec-7-enoylglycerol + Diphosphate  (cytosol)
   Genes: EKO11_3743
   MetaNetX MNXR97156

26. CDP-Diacylglycerol pyrophostatase (n-C14:1) (CDAPPA141), EC 3.6.1.26
   CDP-1,2-ditetradec-7-enoylglycerol + H2O → CMP + 2 H+ + 1,2-ditetradec-7-enoyl-sn-glycerol 3-phosphate  (cytosol)
   Genes: EKO11_4397
   MetaNetX MNXR96502

27. Phosphatidate phosphatase (n-C14:1) (PAPA141)
   H2O + 1,2-ditetradec-7-enoyl-sn-glycerol 3-phosphate → 1,2-Diacyl-sn-glycerol (ditetradec-7-enoyl, n-C14:1) + Phosphate  (cytosol)
   Genes: EKO11_2573
   MetaNetX MNXR102349

28. Diacylglycerol kinase (n-C14:1) (DAGK141)
   1,2-Diacyl-sn-glycerol (ditetradec-7-enoyl, n-C14:1) + ATP → ADP + H+ + 1,2-ditetradec-7-enoyl-sn-glycerol 3-phosphate  (cytosol)
   Genes: EKO11_4278
   MetaNetX MNXR97093

29. Phosphatidylglycerol synthase (n-C14:1) (PGSA141)
   CDP-1,2-ditetradec-7-enoylglycerol + Glycerol 3-phosphate → CMP + H+ + Phosphatidylglycerophosphate (ditetradec-7-enoyl, n-C14:1)  (cytosol)
   Genes: EKO11_1862
   MetaNetX MNXR102591

30. Phosphatidylglycerol phosphate phosphatase (n-C14:1) (PGPP141)
   H2O + Phosphatidylglycerophosphate (ditetradec-7-enoyl, n-C14:1) → Phosphatidylglycerol (ditetradec-7-enoyl, n-C14:1) + Phosphate  (cytosol)
   Genes: EKO11_2573 or EKO11_3431
   MetaNetX MNXR102562

31. Lysophospholipase L2 (acyltransferase, 2-acyl-glycerophosphoethanolamine, n-C14:1) (LPLIPAL2ATE141)
   2-Acyl-sn-glycero-3-phosphoethanolamine (n-C14:1) + Phosphatidylglycerol (ditetradec-7-enoyl, n-C14:1) → Acyl phosphatidylglycerol (n-C14:1) + Sn-Glycero-3-phosphoethanolamine  (cytosol)
   Genes: EKO11_4532
   MetaNetX MNXR101171

32. Lysophospholipase L2 (acyltransferase, 2-acyl-glycerophosphoglycerol, n-C14:1) (LPLIPAL2ATG141)
   2-Acyl-sn-glycero-3-phosphoglycerol (n-C14:1) + Phosphatidylglycerol (ditetradec-7-enoyl, n-C14:1) → Acyl phosphatidylglycerol (n-C14:1) + Glycerophosphoglycerol  (cytosol)
   Genes: EKO11_4532
   MetaNetX MNXR101178

33. Phosphatidylserine syntase (n-C14:1) (PSSA141)
   CDP-1,2-ditetradec-7-enoylglycerol + L-Serine → CMP + H+ + Phosphatidylserine (ditetradec-7-enoyl, n-C14:1)  (cytosol)
   Genes: EKO11_1148
   MetaNetX MNXR103268

34. Phosphatidylserine decarboxylase (n-C14:1) (PSD141)
   H+ + Phosphatidylserine (ditetradec-7-enoyl, n-C14:1) → CO2 + Phosphatidylethanolamine (ditetradec-7-enoyl, n-C14:1)  (cytosol)
   Genes: EKO11_4149
   MetaNetX MNXR103231

35. Acyl-phosphate:glycerol-3-phosphate acyltransferase (C16:0) (APG3PAT160)
   Glycerol 3-phosphate + Hexadecanoyl-phosphate (n-C16:0) → 1-hexadecanoyl-sn-glycerol 3-phosphate + H+ + Phosphate  (cytosol)
   Genes: EKO11_0659
   MetaNetX MNXR95872

36. 1-hexadecanoyl-sn-glycerol 3-phosphate O-acyltransferase (n-C16:0) (AGPAT160), EC 2.3.1.51
   1-hexadecanoyl-sn-glycerol 3-phosphate + Palmitoyl-ACP (n-C16:0ACP) → Acyl carrier protein + 1,2-dihexadecanoyl-sn-glycerol 3-phosphate  (cytosol)
   Genes: EKO11_0698
   MetaNetX MNXR95561

37. CDP-diacylglycerol synthetase (n-C16:0) (DASYN160), EC 2.7.7.41
   CTP + H+ + 1,2-dihexadecanoyl-sn-glycerol 3-phosphate → CDP-1,2-dihexadecanoylglycerol + Diphosphate  (cytosol)
   Genes: EKO11_3743
   MetaNetX MNXR97157

38. CDP-Diacylglycerol pyrophostatase (n-C16:0) (CDAPPA160), EC 3.6.1.26
   CDP-1,2-dihexadecanoylglycerol + H2O → CMP + 2 H+ + 1,2-dihexadecanoyl-sn-glycerol 3-phosphate  (cytosol)
   Genes: EKO11_4397
   MetaNetX MNXR96503

39. Phosphatidate phosphatase (n-C16:0) (PAPA160), EC 3.1.3.4
   H2O + 1,2-dihexadecanoyl-sn-glycerol 3-phosphate → 1,2-Diacyl-sn-glycerol (dihexadecanoyl, n-C16:0) + Phosphate  (cytosol)
   Genes: EKO11_2573
   MetaNetX MNXR102350

40. Diacylglycerol kinase (n-C16:0) (DAGK160), EC 2.7.1.107
   1,2-Diacyl-sn-glycerol (dihexadecanoyl, n-C16:0) + ATP → ADP + H+ + 1,2-dihexadecanoyl-sn-glycerol 3-phosphate  (cytosol)
   Genes: EKO11_4278
   MetaNetX MNXR97094

41. Phosphatidylglycerol synthase (n-C16:0) (PGSA160), EC 2.7.8.5
   CDP-1,2-dihexadecanoylglycerol + Glycerol 3-phosphate → CMP + H+ + Phosphatidylglycerophosphate (dihexadecanoyl, n-C16:0)  (cytosol)
   Genes: EKO11_1862
   MetaNetX MNXR102592

42. Phosphatidylglycerol phosphate phosphatase (n-C16:0) (PGPP160), EC 3.1.3.27
   H2O + Phosphatidylglycerophosphate (dihexadecanoyl, n-C16:0) → Phosphatidylglycerol (dihexadecanoyl, n-C16:0) + Phosphate  (cytosol)
   Genes: EKO11_3431 or EKO11_2573
   MetaNetX MNXR102563

43. Lysophospholipase L2 (acyltransferase, 2-acyl-glycerophosphoethanolamine, n-C16:0) (LPLIPAL2ATE160)
   2-Acyl-sn-glycero-3-phosphoethanolamine (n-C16:0) + Phosphatidylglycerol (dihexadecanoyl, n-C16:0) → Acyl phosphatidylglycerol (n-C16:0) + Sn-Glycero-3-phosphoethanolamine  (cytosol)
   Genes: EKO11_4532
   MetaNetX MNXR101172

44. Lysophospholipase L2 (acyltransferase, 2-acyl-glycerophosphoglycerol, n-C16:0) (LPLIPAL2ATG160)
   2-Acyl-sn-glycero-3-phosphoglycerol (n-C16:0) + Phosphatidylglycerol (dihexadecanoyl, n-C16:0) → Acyl phosphatidylglycerol (n-C16:0) + Glycerophosphoglycerol  (cytosol)
   Genes: EKO11_4532
   MetaNetX MNXR101179

45. Phosphatidylserine syntase (n-C16:0) (PSSA160), EC 2.7.8.8
   CDP-1,2-dihexadecanoylglycerol + L-Serine → CMP + H+ + Phosphatidylserine (dihexadecanoyl, n-C16:0)  (cytosol)
   Genes: EKO11_1148
   MetaNetX MNXR103269

46. Phosphatidylserine decarboxylase (n-C16:0) (PSD160), EC 4.1.1.65
   H+ + Phosphatidylserine (dihexadecanoyl, n-C16:0) → CO2 + Phosphatidylethanolamine (dihexadecanoyl, n-C16:0)  (cytosol)
   Genes: EKO11_4149
   MetaNetX MNXR103232

47. Acyl-phosphate:glycerol-3-phosphate acyltransferase (C16:1) (APG3PAT161)
   Glycerol 3-phosphate + Hexadecanoyl-phosphate (n-C16:1) → 1-hexadec-9-enoyl-sn-glycerol 3-phosphate + H+ + Phosphate  (cytosol)
   Genes: EKO11_0659
   MetaNetX MNXR95873

48. 1-hexadec-7-enoyl-sn-glycerol 3-phosphate O-acyltransferase (n-C16:1) (AGPAT161), EC 2.3.1.51
   1-hexadec-9-enoyl-sn-glycerol 3-phosphate + Cis-hexadec-9-enoyl-[acyl-carrier protein] (n-C16:1) → Acyl carrier protein + 1,2-dihexadec-9-enoyl-sn-glycerol 3-phosphate  (cytosol)
   Genes: EKO11_0698
   MetaNetX MNXR95564

49. CDP-diacylglycerol synthetase (n-C16:1) (DASYN161), EC 2.7.7.41
   CTP + H+ + 1,2-dihexadec-9-enoyl-sn-glycerol 3-phosphate → CDP-1,2-dihexadec-9-enoylglycerol + Diphosphate  (cytosol)
   Genes: EKO11_3743
   MetaNetX MNXR97159

50. CDP-Diacylglycerol pyrophostatase (n-C16:1) (CDAPPA161), EC 3.6.1.26
   CDP-1,2-dihexadec-9-enoylglycerol + H2O → CMP + 2 H+ + 1,2-dihexadec-9-enoyl-sn-glycerol 3-phosphate  (cytosol)
   Genes: EKO11_4397
   MetaNetX MNXR96505

51. Phosphatidate phosphatase (n-C16:1) (PAPA161)
   H2O + 1,2-dihexadec-9-enoyl-sn-glycerol 3-phosphate → 1,2-Diacyl-sn-glycerol (dihexadec-9-enoyl, n-C16:1) + Phosphate  (cytosol)
   Genes: EKO11_2573
   MetaNetX MNXR102353

52. Diacylglycerol kinase (n-C16:1) (DAGK161)
   1,2-Diacyl-sn-glycerol (dihexadec-9-enoyl, n-C16:1) + ATP → ADP + H+ + 1,2-dihexadec-9-enoyl-sn-glycerol 3-phosphate  (cytosol)
   Genes: EKO11_4278
   MetaNetX MNXR97097

53. Phosphatidylglycerol synthase (n-C16:1) (PGSA161), EC 2.7.8.5
   CDP-1,2-dihexadec-9-enoylglycerol + Glycerol 3-phosphate → CMP + H+ + Phosphatidylglycerophosphate (dihexadec-9-enoyl, n-C16:1)  (cytosol)
   Genes: EKO11_1862
   MetaNetX MNXR102594

54. Phosphatidylglycerol phosphate phosphatase (n-C16:1) (PGPP161), EC 3.1.3.27
   H2O + Phosphatidylglycerophosphate (dihexadec-9-enoyl, n-C16:1) → Phosphatidylglycerol (dihexadec-9-enoyl, n-C16:1) + Phosphate  (cytosol)
   Genes: EKO11_2573 or EKO11_3431
   MetaNetX MNXR102565

55. Cyclopropane fatty acid synthase (Phosphatidylglycerol, n-C16:0) (CFAS160G), EC 2.1.1.79
   2 S-Adenosyl-L-methionine + Phosphatidylglycerol (dihexadec-9-enoyl, n-C16:1) → 2 S-Adenosyl-L-homocysteine + Cyclopropane phosphatidylglycerol (dihexadec-9,10-cyclo-anoyl, n-C16:0 cyclo) + 2 H+  (cytosol)
   Genes: EKO11_2112
   MetaNetX MNXR96653

56. Lysophospholipase L2 (acyltransferase, 2-acyl-glycerophosphoethanolamine, n-C16:1) (LPLIPAL2ATE161)
   2-Acyl-sn-glycero-3-phosphoethanolamine (n-C16:1) + Phosphatidylglycerol (dihexadec-9-enoyl, n-C16:1) → Acyl phosphatidylglycerol (n-C16:1) + Sn-Glycero-3-phosphoethanolamine  (cytosol)
   Genes: EKO11_4532
   MetaNetX MNXR101173

57. Lysophospholipase L2 (acyltransferase, 2-acyl-glycerophosphoglycerol, n-C16:1) (LPLIPAL2ATG161)
   2-Acyl-sn-glycero-3-phosphoglycerol (n-C16:1) + Phosphatidylglycerol (dihexadec-9-enoyl, n-C16:1) → Acyl phosphatidylglycerol (n-C16:1) + Glycerophosphoglycerol  (cytosol)
   Genes: EKO11_4532
   MetaNetX MNXR101180

58. Phosphatidylserine syntase (n-C16:1) (PSSA161), EC 2.7.8.8
   CDP-1,2-dihexadec-9-enoylglycerol + L-Serine → CMP + H+ + Phosphatidylserine (dihexadec-9-enoyl, n-C16:1)  (cytosol)
   Genes: EKO11_1148
   MetaNetX MNXR103270

59. Phosphatidylserine decarboxylase (n-C16:1) (PSD161), EC 4.1.1.65
   H+ + Phosphatidylserine (dihexadec-9-enoyl, n-C16:1) → CO2 + Phosphatidylethanolamine (dihexadec-9enoyl, n-C16:1)  (cytosol)
   Genes: EKO11_4149
   MetaNetX MNXR103233

60. Cyclopropane fatty acid synthase (Phosphatidylethanolamine, n-C16:0) (CFAS160E), EC 2.1.1.79
   2 S-Adenosyl-L-methionine + Phosphatidylethanolamine (dihexadec-9enoyl, n-C16:1) → 2 S-Adenosyl-L-homocysteine + Cyclopropane phosphatidylethanolamine (dihexadec-9,10-cyclo-anoyl, n-C16:0 cyclo) + 2 H+  (cytosol)
   Genes: EKO11_2112
   MetaNetX MNXR96652

61. Acyl-phosphate:glycerol-3-phosphate acyltransferase (C18:0) (APG3PAT180)
   Glycerol 3-phosphate + Octadecanoyl-phosphate (n-C18:0) → 1-octadecanoyl-sn-glycerol 3-phosphate + H+ + Phosphate  (cytosol)
   Genes: EKO11_0659
   MetaNetX MNXR95874

62. 1-octadecanoyl-sn-glycerol 3-phosphate O-acyltransferase (n-C18:0) (AGPAT180), EC 2.3.1.51
   1-octadecanoyl-sn-glycerol 3-phosphate + Octadecanoyl-ACP (n-C18:0ACP) → Acyl carrier protein + 1,2-dioctadecanoyl-sn-glycerol 3-phosphate  (cytosol)
   Genes: EKO11_0698
   MetaNetX MNXR95565

63. CDP-diacylglycerol synthetase (n-C18:0) (DASYN180), EC 2.7.7.41
   CTP + H+ + 1,2-dioctadecanoyl-sn-glycerol 3-phosphate → CDP-1,2-dioctadecanoylglycerol + Diphosphate  (cytosol)
   Genes: EKO11_3743
   MetaNetX MNXR97160

64. CDP-Diacylglycerol pyrophostatase (n-C18:0) (CDAPPA180), EC 3.6.1.26
   CDP-1,2-dioctadecanoylglycerol + H2O → CMP + 2 H+ + 1,2-dioctadecanoyl-sn-glycerol 3-phosphate  (cytosol)
   Genes: EKO11_4397
   MetaNetX MNXR96506

65. Phosphatidate phosphatase (n-C18:0) (PAPA180)
   H2O + 1,2-dioctadecanoyl-sn-glycerol 3-phosphate → 1,2-Diacyl-sn-glycerol (dioctadecanoyl, n-C18:0) + Phosphate  (cytosol)
   Genes: EKO11_2573
   MetaNetX MNXR102354

66. Diacylglycerol kinase (n-C18:0) (DAGK180)
   1,2-Diacyl-sn-glycerol (dioctadecanoyl, n-C18:0) + ATP → ADP + H+ + 1,2-dioctadecanoyl-sn-glycerol 3-phosphate  (cytosol)
   Genes: EKO11_4278
   MetaNetX MNXR97098

67. Phosphatidylglycerol synthase (n-C18:0) (PGSA180), EC 2.7.8.5
   CDP-1,2-dioctadecanoylglycerol + Glycerol 3-phosphate → CMP + H+ + Phosphatidylglycerophosphate (dioctadecanoyl, n-C18:0)  (cytosol)
   Genes: EKO11_1862
   MetaNetX MNXR102595

68. Phosphatidylglycerol phosphate phosphatase (n-C18:0) (PGPP180), EC 3.1.3.27
   H2O + Phosphatidylglycerophosphate (dioctadecanoyl, n-C18:0) → Phosphatidylglycerol (dioctadecanoyl, n-C18:0) + Phosphate  (cytosol)
   Genes: EKO11_3431 or EKO11_2573
   MetaNetX MNXR102566

69. Lysophospholipase L2 (acyltransferase, 2-acyl-glycerophosphoethanolamine, n-C18:0) (LPLIPAL2ATE180)
   2-Acyl-sn-glycero-3-phosphoethanolamine (n-C18:0) + Phosphatidylglycerol (dioctadecanoyl, n-C18:0) → Acyl phosphatidylglycerol (n-C18:0) + Sn-Glycero-3-phosphoethanolamine  (cytosol)
   Genes: EKO11_4532
   MetaNetX MNXR101174

70. Lysophospholipase L2 (acyltransferase, 2-acyl-glycerophosphoglycerol, n-C18:0) (LPLIPAL2ATG180)
   2-Acyl-sn-glycero-3-phosphoglycerol (n-C18:0) + Phosphatidylglycerol (dioctadecanoyl, n-C18:0) → Acyl phosphatidylglycerol (n-C18:0) + Glycerophosphoglycerol  (cytosol)
   Genes: EKO11_4532
   MetaNetX MNXR101181

71. Phosphatidylserine syntase (n-C18:0) (PSSA180), EC 2.7.8.8
   CDP-1,2-dioctadecanoylglycerol + L-Serine → CMP + H+ + Phosphatidylserine (dioctadecanoyl, n-C18:0)  (cytosol)
   Genes: EKO11_1148
   MetaNetX MNXR103271

72. Phosphatidylserine decarboxylase (n-C18:0) (PSD180), EC 4.1.1.65
   H+ + Phosphatidylserine (dioctadecanoyl, n-C18:0) → CO2 + Phosphatidylethanolamine (dioctadecanoyl, n-C18:0)  (cytosol)
   Genes: EKO11_4149
   MetaNetX MNXR103234

73. Acyl-phosphate:glycerol-3-phosphate acyltransferase (C18:1) (APG3PAT181)
   Glycerol 3-phosphate + Octadecanoyl-phosphate (n-C18:1) → 1-octadec-11-enoyl-sn-glycerol 3-phosphate + H+ + Phosphate  (cytosol)
   Genes: EKO11_0659
   MetaNetX MNXR95875

74. 1-octadec-7-enoyl-sn-glycerol 3-phosphate O-acyltransferase (n-C18:1) (AGPAT181), EC 2.3.1.51
   1-octadec-11-enoyl-sn-glycerol 3-phosphate + Cis-octadec-11-enoyl-[acyl-carrier protein] (n-C18:1) → Acyl carrier protein + 1,2-dioctadec-11-enoyl-sn-glycerol 3-phosphate  (cytosol)
   Genes: EKO11_0698
   MetaNetX MNXR95567

75. CDP-diacylglycerol synthetase (n-C18:1) (DASYN181), EC 2.7.7.41
   CTP + H+ + 1,2-dioctadec-11-enoyl-sn-glycerol 3-phosphate → CDP-1,2-dioctadec-11-enoylglycerol + Diphosphate  (cytosol)
   Genes: EKO11_3743
   MetaNetX MNXR97161

76. CDP-Diacylglycerol pyrophostatase (n-C18:1) (CDAPPA181), EC 3.6.1.26
   CDP-1,2-dioctadec-11-enoylglycerol + H2O → CMP + 2 H+ + 1,2-dioctadec-11-enoyl-sn-glycerol 3-phosphate  (cytosol)
   Genes: EKO11_4397
   MetaNetX MNXR96507

77. Phosphatidate phosphatase (n-C18:1) (PAPA181)
   H2O + 1,2-dioctadec-11-enoyl-sn-glycerol 3-phosphate → 1,2-Diacyl-sn-glycerol (dioctadec-11-enoyl, n-C18:1) + Phosphate  (cytosol)
   Genes: EKO11_2573
   MetaNetX MNXR102356

78. Diacylglycerol kinase (n-C18:1) (DAGK181)
   1,2-Diacyl-sn-glycerol (dioctadec-11-enoyl, n-C18:1) + ATP → ADP + H+ + 1,2-dioctadec-11-enoyl-sn-glycerol 3-phosphate  (cytosol)
   Genes: EKO11_4278
   MetaNetX MNXR97100

79. Phosphatidylglycerol synthase (n-C18:1) (PGSA181), EC 2.7.8.5
   CDP-1,2-dioctadec-11-enoylglycerol + Glycerol 3-phosphate → CMP + H+ + Phosphatidylglycerophosphate (dioctadec-11-enoyl, n-C18:1)  (cytosol)
   Genes: EKO11_1862
   MetaNetX MNXR102596

80. Phosphatidylglycerol phosphate phosphatase (n-C18:1) (PGPP181), EC 3.1.3.27
   H2O + Phosphatidylglycerophosphate (dioctadec-11-enoyl, n-C18:1) → Phosphatidylglycerol (dioctadec-11-enoyl, n-C18:1) + Phosphate  (cytosol)
   Genes: EKO11_2573 or EKO11_3431
   MetaNetX MNXR102567

81. Cyclopropane fatty acid synthase (Phosphatidylglycerol, n-C18:0) (CFAS180G), EC 2.1.1.79
   2 S-Adenosyl-L-methionine + Phosphatidylglycerol (dioctadec-11-enoyl, n-C18:1) → 2 S-Adenosyl-L-homocysteine + Cyclopropane phosphatidylglycerol (dioctadec-11,12-cyclo-anoyl, n-C18:0 cyclo) + 2 H+  (cytosol)
   Genes: EKO11_2112
   MetaNetX MNXR96655

82. Lysophospholipase L2 (acyltransferase, 2-acyl-glycerophosphoethanolamine, n-C18:1) (LPLIPAL2ATE181)
   2-Acyl-sn-glycero-3-phosphoethanolamine (n-C18:1) + Phosphatidylglycerol (dioctadec-11-enoyl, n-C18:1) → Acyl phosphatidylglycerol (n-C18:1) + Sn-Glycero-3-phosphoethanolamine  (cytosol)
   Genes: EKO11_4532
   MetaNetX MNXR101175

83. Lysophospholipase L2 (acyltransferase, 2-acyl-glycerophosphoglycerol, n-C18:1) (LPLIPAL2ATG181)
   2-Acyl-sn-glycero-3-phosphoglycerol (n-C18:1) + Phosphatidylglycerol (dioctadec-11-enoyl, n-C18:1) → Acyl phosphatidylglycerol (n-C18:1) + Glycerophosphoglycerol  (cytosol)
   Genes: EKO11_4532
   MetaNetX MNXR101182

84. Phosphatidylserine syntase (n-C18:1) (PSSA181), EC 2.7.8.8
   CDP-1,2-dioctadec-11-enoylglycerol + L-Serine → CMP + H+ + Phosphatidylserine (dioctadec-11-enoyl, n-C18:1)  (cytosol)
   Genes: EKO11_1148
   MetaNetX MNXR103272

85. Phosphatidylserine decarboxylase (n-C18:1) (PSD181), EC 4.1.1.65
   H+ + Phosphatidylserine (dioctadec-11-enoyl, n-C18:1) → CO2 + Phosphatidylethanolamine (dioctadec-11-enoyl, n-C18:1)  (cytosol)
   Genes: EKO11_4149
   MetaNetX MNXR103235

86. Cyclopropane fatty acid synthase (Phosphatidylethanolamine, n-C18:0) (CFAS180E), EC 2.1.1.79
   2 S-Adenosyl-L-methionine + Phosphatidylethanolamine (dioctadec-11-enoyl, n-C18:1) → 2 S-Adenosyl-L-homocysteine + Cyclopropane phosphatidylethanolamine (dioctadec-11,12-cyclo-anoyl, n-C18:0 cyclo) + 2 H+  (cytosol)
   Genes: EKO11_2112
   MetaNetX MNXR96654

87. Glycerol-3-phosphate acyltransferase (C12:0) (G3PAT120), EC 2.3.1.15
   Dodecanoyl-ACP (n-C12:0ACP) + Glycerol 3-phosphate → 1-dodecanoyl-sn-glycerol 3-phosphate + Acyl carrier protein  (cytosol)
   Genes: acpP and EKO11_4279
   MetaNetX MNXR99854

88. Glycerol-3-phosphate acyltransferase (C14:0) (G3PAT140), EC 2.3.1.15
   Glycerol 3-phosphate + Myristoyl-ACP (n-C14:0ACP) → 1-tetradecanoyl-sn-glycerol 3-phosphate + Acyl carrier protein  (cytosol)
   Genes: acpP and EKO11_4279
   MetaNetX MNXR99855

89. Glycerol-3-phosphate acyltransferase (C14:1) (G3PAT141), EC 2.3.1.15
   Glycerol 3-phosphate + Cis-tetradec-7-enoyl-[acyl-carrier protein] (n-C14:1) → 1-tetradec-7-enoyl-sn-glycerol 3-phosphate + Acyl carrier protein  (cytosol)
   Genes: acpP and EKO11_4279
   MetaNetX MNXR99856

90. Glycerol-3-phosphate acyltransferase (C16:0) (G3PAT160), EC 2.3.1.15
   Glycerol 3-phosphate + Palmitoyl-ACP (n-C16:0ACP) → 1-hexadecanoyl-sn-glycerol 3-phosphate + Acyl carrier protein  (cytosol)
   Genes: acpP and EKO11_4279
   MetaNetX MNXR99857

91. Glycerol-3-phosphate acyltransferase (C16:1) (G3PAT161), EC 2.3.1.15
   Glycerol 3-phosphate + Cis-hexadec-9-enoyl-[acyl-carrier protein] (n-C16:1) → 1-hexadec-9-enoyl-sn-glycerol 3-phosphate + Acyl carrier protein  (cytosol)
   Genes: acpP and EKO11_4279
   MetaNetX MNXR99859

92. Glycerol-3-phosphate acyltransferase (C18:0) (G3PAT180), EC 2.3.1.15
   Glycerol 3-phosphate + Octadecanoyl-ACP (n-C18:0ACP) → 1-octadecanoyl-sn-glycerol 3-phosphate + Acyl carrier protein  (cytosol)
   Genes: acpP and EKO11_4279
   MetaNetX MNXR99860

93. Glycerol-3-phosphate acyltransferase (C18:1) (G3PAT181), EC 2.3.1.15
   Glycerol 3-phosphate + Cis-octadec-11-enoyl-[acyl-carrier protein] (n-C18:1) → 1-octadec-11-enoyl-sn-glycerol 3-phosphate + Acyl carrier protein  (cytosol)
   Genes: acpP and EKO11_4279
   MetaNetX MNXR99862

94. Phosphatidylserine syntase (n-C14:0) (PSSA140)
   CDP-1,2-ditetradecanoylglycerol + L-Serine → CMP + H+ + Phosphatidylserine (ditetradecanoyl, n-C14:0)  (cytosol)
   Genes: EKO11_1148
   MetaNetX MNXR103267

95. Phosphatidylserine decarboxylase (n-C14:0) (PSD140)
   H+ + Phosphatidylserine (ditetradecanoyl, n-C14:0) → CO2 + Phosphatidylethanolamine (ditetradecanoyl, n-C14:0)  (cytosol)
   Genes: EKO11_4149
   MetaNetX MNXR103230

96. Lysophospholipase L2 (acyltransferase, 2-acyl-glycerophosphoglycerol, n-C12:0) (LPLIPAL2ATG120)
   2-Acyl-sn-glycero-3-phosphoglycerol (n-C12:0) + Phosphatidylglycerol (didodecanoyl, n-C12:0) → Acyl phosphatidylglycerol (n-C12:0) + Glycerophosphoglycerol  (cytosol)
   Genes: EKO11_4532
   MetaNetX MNXR101176

97. Phosphatidylserine syntase (n-C12:0) (PSSA120), EC 2.7.8.8
   CDP-1,2-didodecanoylglycerol + L-Serine → CMP + H+ + Phosphatidylserine (didodecanoyl, n-C12:0)  (cytosol)
   Genes: EKO11_1148
   MetaNetX MNXR103266

98. Phosphatidylserine decarboxylase (n-C12:0) (PSD120), EC 4.1.1.65
   H+ + Phosphatidylserine (didodecanoyl, n-C12:0) → CO2 + Phosphatidylethanolamine (didodecanoyl, n-C12:0)  (cytosol)
   Genes: EKO11_4149
   MetaNetX MNXR103229

99. Acylphosphatase (C12:0) (APH120)
   Dodecanoly-phosphate (n-C12:0) + H2O → Dodecanoate (n-C12:0) + 2 H+ + Phosphate  (cytosol)
   Genes: EKO11_2862
   MetaNetX MNXR95876

100. 2-acyl-glycerophospho-ethanolamine acyltransferase (n-C12:0) (2AGPEAT120)
   2-Acyl-sn-glycero-3-phosphoethanolamine (n-C12:0) + ATP + Dodecanoate (n-C12:0) → AMP + Phosphatidylethanolamine (didodecanoyl, n-C12:0) + Diphosphate  (cytosol)
   Genes: EKO11_0904
   MetaNetX MNXR94757

101. 2-acyl-glycerophospho-glycerol acyltransferase (n-C12:0) (2AGPGAT120)
   2-Acyl-sn-glycero-3-phosphoglycerol (n-C12:0) + ATP + Dodecanoate (n-C12:0) → AMP + Phosphatidylglycerol (didodecanoyl, n-C12:0) + Diphosphate  (cytosol)
   Genes: EKO11_0904
   MetaNetX MNXR94771

102. Acyl-(acyl carrier protein):phosphate acyltransferase (C14:0) (ACPPAT140)
   H+ + Myristoyl-ACP (n-C14:0ACP) + Phosphate → Acyl carrier protein + Tetradecanoyl-phosphate (n-C14:0)  (cytosol)
   Genes: acpP and EKO11_2744
   MetaNetX MNXR95396

103. Acylphosphatase (C14:0) (APH140)
   H2O + Tetradecanoyl-phosphate (n-C14:0) → 2 H+ + Phosphate + Tetradecanoate (n-C14:0)  (cytosol)
   Genes: EKO11_2862
   MetaNetX MNXR95877

104. 2-acyl-glycerophospho-ethanolamine acyltransferase (n-C14:0) (2AGPEAT140)
   2-Acyl-sn-glycero-3-phosphoethanolamine (n-C14:0) + ATP + Tetradecanoate (n-C14:0) → AMP + Phosphatidylethanolamine (ditetradecanoyl, n-C14:0) + Diphosphate  (cytosol)
   Genes: EKO11_0904
   MetaNetX MNXR94758

105. 2-acyl-glycerophospho-glycerol acyltransferase (n-C14:0) (2AGPGAT140)
   2-Acyl-sn-glycero-3-phosphoglycerol (n-C14:0) + ATP + Tetradecanoate (n-C14:0) → AMP + Phosphatidylglycerol (ditetradecanoyl, n-C14:0) + Diphosphate  (cytosol)
   Genes: EKO11_0904
   MetaNetX MNXR94772

106. Acyl-(acyl carrier protein):phosphate acyltransferase (C14:1) (ACPPAT141)
   H+ + Phosphate + Cis-tetradec-7-enoyl-[acyl-carrier protein] (n-C14:1) → Acyl carrier protein + Tetradecanoyl-phosphate (n-C14:1)  (cytosol)
   Genes: acpP and EKO11_2744
   MetaNetX MNXR95397

107. Acylphosphatase (C14:1) (APH141)
   H2O + Tetradecanoyl-phosphate (n-C14:1) → 2 H+ + Phosphate + Tetradecenoate (n-C14:1)  (cytosol)
   Genes: EKO11_2862
   MetaNetX MNXR95878

108. 2-acyl-glycerophospho-ethanolamine acyltransferase (n-C14:1) (2AGPEAT141)
   2-Acyl-sn-glycero-3-phosphoethanolamine (n-C14:1) + ATP + Tetradecenoate (n-C14:1) → AMP + Phosphatidylethanolamine (ditetradec-7-enoyl, n-C14:1) + Diphosphate  (cytosol)
   Genes: EKO11_0904
   MetaNetX MNXR94759

109. 2-acyl-glycerophospho-glycerol acyltransferase (n-C14:1) (2AGPGAT141)
   2-Acyl-sn-glycero-3-phosphoglycerol (n-C14:1) + ATP + Tetradecenoate (n-C14:1) → AMP + Phosphatidylglycerol (ditetradec-7-enoyl, n-C14:1) + Diphosphate  (cytosol)
   Genes: EKO11_0904
   MetaNetX MNXR94773

110. Acyl-(acyl carrier protein):phosphate acyltransferase (C16:0) (ACPPAT160)
   H+ + Palmitoyl-ACP (n-C16:0ACP) + Phosphate → Acyl carrier protein + Hexadecanoyl-phosphate (n-C16:0)  (cytosol)
   Genes: acpP and EKO11_2744
   MetaNetX MNXR95398

111. Acylphosphatase (C16:0) (APH160)
   H2O + Hexadecanoyl-phosphate (n-C16:0) → 2 H+ + Hexadecanoate (n-C16:0) + Phosphate  (cytosol)
   Genes: EKO11_2862
   MetaNetX MNXR95879

112. 2-acyl-glycerophospho-ethanolamine acyltransferase (n-C16:0) (2AGPEAT160), EC 2.3.1.40
   2-Acyl-sn-glycero-3-phosphoethanolamine (n-C16:0) + ATP + Hexadecanoate (n-C16:0) → AMP + Phosphatidylethanolamine (dihexadecanoyl, n-C16:0) + Diphosphate  (cytosol)
   Genes: EKO11_0904
   MetaNetX MNXR94760

113. 2-acyl-glycerophospho-glycerol acyltransferase (n-C16:0) (2AGPGAT160)
   2-Acyl-sn-glycero-3-phosphoglycerol (n-C16:0) + ATP + Hexadecanoate (n-C16:0) → AMP + Phosphatidylglycerol (dihexadecanoyl, n-C16:0) + Diphosphate  (cytosol)
   Genes: EKO11_0904
   MetaNetX MNXR94774

114. Acyl-(acyl carrier protein):phosphate acyltransferase (C16:1) (ACPPAT161)
   H+ + Cis-hexadec-9-enoyl-[acyl-carrier protein] (n-C16:1) + Phosphate → Acyl carrier protein + Hexadecanoyl-phosphate (n-C16:1)  (cytosol)
   Genes: acpP and EKO11_2744
   MetaNetX MNXR95399

115. Acylphosphatase (C16:1) (APH161)
   H2O + Hexadecanoyl-phosphate (n-C16:1) → 2 H+ + Hexadecenoate (n-C16:1) + Phosphate  (cytosol)
   Genes: EKO11_2862
   MetaNetX MNXR95880

116. 2-acyl-glycerophospho-ethanolamine acyltransferase (n-C16:1) (2AGPEAT161)
   2-Acyl-sn-glycero-3-phosphoethanolamine (n-C16:1) + ATP + Hexadecenoate (n-C16:1) → AMP + Phosphatidylethanolamine (dihexadec-9enoyl, n-C16:1) + Diphosphate  (cytosol)
   Genes: EKO11_0904
   MetaNetX MNXR94761

117. 2-acyl-glycerophospho-glycerol acyltransferase (n-C16:1) (2AGPGAT161)
   2-Acyl-sn-glycero-3-phosphoglycerol (n-C16:1) + ATP + Hexadecenoate (n-C16:1) → AMP + Phosphatidylglycerol (dihexadec-9-enoyl, n-C16:1) + Diphosphate  (cytosol)
   Genes: EKO11_0904
   MetaNetX MNXR94775

118. Acyl-(acyl carrier protein):phosphate acyltransferase (C18:0) (ACPPAT180)
   H+ + Octadecanoyl-ACP (n-C18:0ACP) + Phosphate → Acyl carrier protein + Octadecanoyl-phosphate (n-C18:0)  (cytosol)
   Genes: acpP and EKO11_2744
   MetaNetX MNXR95400

119. Acylphosphatase (C18:0) (APH180)
   H2O + Octadecanoyl-phosphate (n-C18:0) → 2 H+ + Octadecanoate (n-C18:0) + Phosphate  (cytosol)
   Genes: EKO11_2862
   MetaNetX MNXR95881

120. 2-acyl-glycerophospho-ethanolamine acyltransferase (n-C18:0) (2AGPEAT180), EC 2.3.1.40
   2-Acyl-sn-glycero-3-phosphoethanolamine (n-C18:0) + ATP + Octadecanoate (n-C18:0) → AMP + Phosphatidylethanolamine (dioctadecanoyl, n-C18:0) + Diphosphate  (cytosol)
   Genes: EKO11_0904
   MetaNetX MNXR94762

121. 2-acyl-glycerophospho-glycerol acyltransferase (n-C18:0) (2AGPGAT180)
   2-Acyl-sn-glycero-3-phosphoglycerol (n-C18:0) + ATP + Octadecanoate (n-C18:0) → AMP + Phosphatidylglycerol (dioctadecanoyl, n-C18:0) + Diphosphate  (cytosol)
   Genes: EKO11_0904
   MetaNetX MNXR94776

122. Acyl-(acyl carrier protein):phosphate acyltransferase (C18:1) (ACPPAT181)
   H+ + Cis-octadec-11-enoyl-[acyl-carrier protein] (n-C18:1) + Phosphate → Acyl carrier protein + Octadecanoyl-phosphate (n-C18:1)  (cytosol)
   Genes: acpP and EKO11_2744
   MetaNetX MNXR95401

123. Acylphosphatase (C18:1) (APH181)
   H2O + Octadecanoyl-phosphate (n-C18:1) → 2 H+ + Octadecenoate (n-C18:1) + Phosphate  (cytosol)
   Genes: EKO11_2862
   MetaNetX MNXR95882

124. 2-acyl-glycerophospho-ethanolamine acyltransferase (n-C18:1) (2AGPEAT181)
   2-Acyl-sn-glycero-3-phosphoethanolamine (n-C18:1) + ATP + Octadecenoate (n-C18:1) → AMP + Phosphatidylethanolamine (dioctadec-11-enoyl, n-C18:1) + Diphosphate  (cytosol)
   Genes: EKO11_0904
   MetaNetX MNXR94763

125. 2-acyl-glycerophospho-glycerol acyltransferase (n-C18:1) (2AGPGAT181)
   2-Acyl-sn-glycero-3-phosphoglycerol (n-C18:1) + ATP + Octadecenoate (n-C18:1) → AMP + Phosphatidylglycerol (dioctadec-11-enoyl, n-C18:1) + Diphosphate  (cytosol)
   Genes: EKO11_0904
   MetaNetX MNXR94777